GDP-valienol:validamine 7-phosphate valienyltransferase
KEGG reaction R11497

Equation:
GDP-valienol + Validamine 7-phosphate <=> Validoxylamine A 7'-phosphate + GDP

Compounds:
GDP (C00035, C10H15N5O11P2)
Validamine 7-phosphate (C21216, C7H16NO7P)
Validoxylamine A 7'-phosphate (C21219, C14H26NO11P)
GDP-valienol (C21368, C17H25N5O15P2)

Substrate-product pairs:
Validamine 7-phosphate / Validoxylamine A 7'-phosphate (RC03400)
Validoxylamine A 7'-phosphate / GDP-valienol (RC03401)

Pathways:
Acarbose and validamycin biosynthesis (map00525)
Metabolic pathways (map01100)
Biosynthesis of secondary metabolites (map01110)

Modules:
Validamycin A biosynthesis, sedoheptulopyranose-7P => validamycin A (M00815)

Enzymes:
validamine 7-phosphate valienyltransferase (EC 2.5.1.135)

Orthologs:
validamine 7-phosphate valienyltransferase (valL, salC, K20436)

Cross-references:
RHEA: 32122
